EC 1.6.5.9: NADH:ubiquinone reductase (non-electrogenic) (BRENDA) (part 2 of 2)

Matus-Ortega, M.G.; Cardenas-Monroy, C.A.; Flores-Herrera, O.; Mendoza-Hernandez, G.; Miranda, M.; Gonzalez-Pedrajo, B.; Vazquez-Meza, H.; Pardo, J.P. New complexes containing the internal alternative NADH dehydrogenase (Ndi1) in mitochondria of Saccharomyces cerevisiae (2015), Yeast, 32, 629-641 .
Organisms: Saccharomyces cerevisiae
Protein: NDI1 (P32340)
Function: physiological function (inner mitochondrial isoform Ndi1 associates with complexes III and IV. Ndi1 is found in high molecular weight supercomplexes. Complexes containing the NADH dehydrogenase activity are also found in mutants lacking the external NADH dehydrogenases NDE1 and NDE2)
Localisation: mitochondrion (internal surface of the inner mitochondrial membrane)
Names used: Ndi1; rotenone-insensitive NADH-ubiquinone oxidoreductase

Maeda, T.; Koch-Koerfges, A.; Bott, M. Relevance of NADH dehydrogenase and alternative two-enzyme systems for growth of Corynebacterium glutamicum with glucose, lactate, and acetate (2020), Front. Bioeng. Biotechnol., 8, 621213 .
Organisms: Corynebacterium glutamicum, Corynebacterium glutamicum ATCC 13032
Protein: Cgl1465 (Q79VG1) [Corynebacterium glutamicum, Corynebacterium glutamicum ATCC 13032]
Function: physiological function (in glucose minimal medium the Ndh deletion mutant, but not the strains lacking L-lactate dehydrogenase LdhA and malate dehydrogenase Mdh, shows reduced growth and a lowered NAD+/NADH ratio. Growth of the double mutants lacking Ndh/Mdh or Ndh/LdhA, in glucose medium is stronger impaired than that of the Ndh mutant. In L-lactate minimal medium, the Ndh mutant grows better than the wild-type. The Ndh/Mdh double mutant fails to grow in L-lactate medium and acetate medium. Attempts to construct a Ndh/Mdh/LdhA triple mutant failed) [Corynebacterium glutamicum]
Names used: Cgl1465 [Corynebacterium glutamicum]; NDH [Corynebacterium glutamicum]

Gospodaryov, D.V.; Strilbytska, O.M.; Semaniuk, U.V.; Perkhulyn, N.V.; Rovenko, B.M.; Yurkevych, I.S.; Barata, A.G.; Dick, T.P.; Lushchak, O.V.; Jacobs, H.T. Alternative NADH dehydrogenase extends lifespan and increases resistance to xenobiotics in Drosophila (2020), Biogerontology, 21, 155-171 .
Organisms: Ciona intestinalis
Function: physiological function (Drosophila melanogaster expressing alternative NADH dehydrogenase NDX have 17-71% lifespan prolongation on media with different protein-to-carbohydrate ratios except NDX-expressing males that have 19% shorter lifespan than controls on a high protein diet. NDX-expressing flies are more resistant to 2,4-dichlorophenoxyacetic acid and alloxan, and to potassium iodate, and partially to sodium molybdate treatments. NDX-expressing flies are more sensitive to catechol and sodium chromate)
Localisation: mitochondrion
Names used: NDX